# DeoR family transcriptional regulator, repressor of opine catabolism and conjugal transfer
KEGG ortholog K20271
Symbol: accR

[Pathways]
* Quorum sensing (map02024)

[Functional classification]
* KEGG Orthology (KO) > Brite Hierarchies > Protein families: genetic information processing > Transcription factors
* Transcription factors > Prokaryotic type > Helix-turn-helix > DeoR family

[Cross-references]
* COG: COG1349

[References]
* Beck von Bodman S et al. Opine catabolism and conjugal transfer of the nopaline Ti plasmid pTiC58 are coordinately regulated by a single repressor. Proc Natl Acad Sci U S A 89:643-7 (1992) PMID:1731335
